Gene cluster studied by experiment.
Organism: Ruminiclostridium cellulolyticum H10
Genome: NC_011898.1, 1548963-1567460
Loci: CCEL_RS06265-CCEL_RS06325 (Ccel_1250-Ccel_1262)
Evidence: gene mutant, SDS–PAGE, Western blot, recombinant protein expression, thermal shift assay (TSA), isothermal titration calorimetry (ITC), HPAEC-PAD, RT-qPCR, fluorescence measurements
PMID: 36403068+38789996

Genes in order:

CCEL_RS06265, 1-1725 (+): transporter, TC 8.A.59.2.1
CCEL_RS06270, 1730-3430 (+): transcription factor, HTH_AraC,HTH_AraC,DBD-SUPERFAMILY + 0036286,DBD-SUPERFAMILY + 0035607
CCEL_RS06275, 3589-5304 (+): transporter, TC 3.A.1.1.9
CCEL_RS06280, 5410-6312 (+): transporter, TC 3.A.1.1.9
CCEL_RS06285, 6327-7211 (+): transporter, TC 3.A.1.1.9
CCEL_RS06290, 7357-8835 (+): CAZyme, GH51_1
CCEL_RS06295, 8944-9198 (+): DUF6171 family protein
CCEL_RS06300, 9246-10748 (+): CAZyme, GH43_10 + CBM91
CCEL_RS06305, 10766-11896 (+): CAZyme, GH8
CCEL_RS06310, 11963-13468 (+): CAZyme, GH39
CCEL_RS06315, 13516-14313 (+): CAZyme, CE1
CCEL_RS06320, 14366-16564 (+): hypothetical protein
CCEL_RS06325, 16603-18498 (+): CAZyme, CE20 + CE20

Together, these records describe xylan degradation locus of Ruminiclostridium cellulolyticum H10 (PUL0743).